stearoyl alpha-lysolecithin
Gallus gallus, Comparative Toxicogenomics Database, MeSH C026564

Effects on cell and tissue processes:
- [Thiram affects phospholipid metabolic process] which results in increased abundance of stearoyl alpha-lysolecithin, in Heart (PMID 36288636)
